A drug

Properties
  Formula: (C17H23N5O4. C2H4O2)4. H2O
  Exact mass: 1702.7951
  Mol weight: 1703.80

Efficacy
  Antithrombotic, Platelet aggregation inhibitor, Glycoprotein IIb/IIIa receptor antagonist

Targets
  ITGA2B/ITGB3

Pathways of the targets
  Platelet activation (hsa04611)
  Hematopoietic cell lineage (hsa04640)

Class
  Blood modifier agent
  DG01811  Fibrinogen receptor antagonist

Name of this drug: Orbofiban acetate (USAN)
KEGG drug D05267

Classification
  Drug groups > Blood modifier agent > DG01811  Fibrinogen receptor antagonist
  Target-based classification of drugs > Cell surface molecules and ligands > Cell adhesion molecules: other families > Integrins > ITGA2B/ITGB3

Cross-references
  CAS: 165800-05-5
  PubChem: 47206976
  LigandBox: D05267
